Progesterone
Macaca nemestrina, Comparative Toxicogenomics Database, MeSH D011374

Progesterone affects the expression of protein:
- MMP1, MMP2, MMP3 (PMID 17118170)
